Reaction: GDP-L-fucose + D-Galactosyl-1,3-N-acetyl-beta-D-glucosamine <-> GDP + 1,3-beta-D-Galactosyl-(alpha-1,2-L-fucosyl)-N-acetyl-D-glucosamine (SABIO-RK)

Rattus norvegicus: type 2 galactoside ?-(1,2)-fucosyltransferase (EC 2.4.1.344), Fut1 (Q10980). Source: Comparison of the three rat GDP-L-fucose:beta-D-galactoside 2-alpha-L-fucosyltransferases FTA, FTB and FTC (PMID 11179967).
  D-Galactosyl-1,3-N-acetyl-beta-D-glucosamine + GDP-L-fucose => GDP + 1,3-beta-D-Galactosyl-(alpha-1,2-L-fucosyl)-N-acetyl-D-glucosamine; rate law Michaelis-Menten; recombinant; pH 6, 37 °C; Km(D-Galactosyl-1,3-N-acetyl-beta-D-glucosamine) 0.0071 M, Vmax/Km(D-Galactosyl-1,3-N-acetyl-beta-D-glucosamine) 6.944e-12 l s^-1, Vmax 5e-14 mol/s, concentration(GDP-L-fucose) 0.000117 M
Rattus norvegicus: type 2 galactoside ?-(1,2)-fucosyltransferase (EC 2.4.1.344), Fut2 (Q10984). Source: Comparison of the three rat GDP-L-fucose:beta-D-galactoside 2-alpha-L-fucosyltransferases FTA, FTB and FTC (PMID 11179967).
  D-Galactosyl-1,3-N-acetyl-beta-D-glucosamine + GDP-L-fucose => 1,3-beta-D-Galactosyl-(alpha-1,2-L-fucosyl)-N-acetyl-D-glucosamine + GDP; rate law Michaelis-Menten; recombinant; pH 6, 37 °C; Vmax 1e-15 mol/s, concentration(GDP-L-fucose) 0.000117 M, Km(D-Galactosyl-1,3-N-acetyl-beta-D-glucosamine) 0.0083 M, Vmax/Km(D-Galactosyl-1,3-N-acetyl-beta-D-glucosamine) 1.194e-13 l s^-1
Sus scrofa: galactoside 2-alpha-L-fucosyltransferase (EC 2.4.1.69), FUT2 (Q10982). Source: Enzymatic properties of the beta-galactoside alpha 1 leads to 2 fucosyltransferase from porcine submaxillary gland (PMID 7372640).
  D-Galactosyl-1,3-N-acetyl-beta-D-glucosamine + GDP-L-fucose => GDP + 1,3-beta-D-Galactosyl-(alpha-1,2-L-fucosyl)-N-acetyl-D-glucosamine; tissue submaxillary gland; cofactor Mn2+; rate law Rapid equilibrium random; pH 6, 37 °C; Km(D-Galactosyl-1,3-N-acetyl-beta-D-glucosamine) 0.00063 M, concentration(GDP-L-fucose) 1e-05 M, concentration(Mn2+) 0.02 M